CDP-diacylglycerol biosynthesis in Shewanella sp. (strain W3-18-1)

Class: Phospholipid metabolism

Sub-pathway: CDP-diacylglycerol from sn-glycerol 3-phosphate
Step 1 of 3: Glycerol-3-phosphate acyltransferase, gene plsB (Sputw3181_0136), UniProt A1RE94, EC 2.3.1.15
  sn-glycerol 3-phosphate + an acyl-CoA = a 1-acyl-sn-glycero-3-phosphate + CoA [RHEA:15325]
  Location: Cell inner membrane; Peripheral membrane protein; Cytoplasmic side
  Evidence for the pathway: by sequence model
